Left side:
- 3',5-dihydroxy-3,4',7-trimethoxyflavone [3',5-dihydroxy-3,4',7-trimethoxyflavone(1−)]: CHEBI:77770; formula C18H15O7, charge -1; SMILES COc1cc([O-])c2c(=O)c(OC)c(-c3ccc(OC)c(O)c3)oc2c1
- S-adenosyl-L-methionine [S-adenosyl-L-methionine zwitterion]: CHEBI:59789; formula C15H23N6O5S, charge 1; SMILES C[S+](CC[C@H]([NH3+])C(=O)[O-])C[C@H]1O[C@@H](n2cnc3c(N)ncnc32)[C@H](O)[C@@H]1O
Right side:
- 5-hydroxy-3,7,3',4'-tetramethoxyflavone [5-hydroxy-3,3',4',7-tetramethoxyflavone(1−)]: CHEBI:144096; formula C19H17O7, charge -1; SMILES COc1cc([O-])c2c(=O)c(OC)c(-c3ccc(OC)c(OC)c3)oc2c1
- S-adenosyl-L-homocysteine [S-adenosyl-L-homocysteine zwitterion]: CHEBI:57856; formula C14H20N6O5S, charge 0; SMILES Nc1ncnc2c1ncn2[C@@H]1O[C@H](CSCC[C@H]([NH3+])C(=O)[O-])[C@@H](O)[C@H]1O
- H(+) [hydron]: CHEBI:15378; formula H, charge 1; SMILES [H+]
Reaction SMILES (left to right): COC1=CC([O-])=C2C(=O)/C(OC)=C(/C3=CC(O)=C(OC)C=C3)OC2=C1.C[S+](CC[C@H]([NH3+])C(=O)[O-])C[C@H]1O[C@@H](N2C=NC3=C2N=CN=C3N)[C@H](O)[C@@H]1O>>COC1=CC([O-])=C2C(=O)/C(OC)=C(/C3=CC(OC)=C(OC)C=C3)OC2=C1.NC1=NC=NC2=C1N=CN2[C@@H]1O[C@H](CSCC[C@H]([NH3+])C(=O)[O-])[C@@H](O)[C@H]1O.[H+]
Status: approved, chemically balanced.

Enzymes curated in Swiss-Prot (1 proteins, 1 organisms):
- Chrysosplenium americanum (American golden saxifrage): FOMT1, Flavonoid 3'-O-methyltransferase FOMT (Q42654; physiological direction left-to-right; experimental; PMID:15499381, PMID:9002616, PMID:9747535)

Literature: PMID:9747535, PMID:9002616

These participants make up RHEA:61032: 3',5-dihydroxy-3,4',7-trimethoxyflavone + S-adenosyl-L-methionine = 5-hydroxy-3,7,3',4'-tetramethoxyflavone + S-adenosyl-L-homocysteine + H(+)
Cross-references: MetaCyc RXN-13838
